Relations of Homo sapiens MRPS2 in Comparative Toxicogenomics Database, through Pathway Commons
Pathway Commons computed the links between genes from records about chemicals. Many just mean that two genes share a chemical or a treatment in the cited papers.

MRPS2 has its state changed by AQP7 [PMID 11972053, 32406909]; AQP9 [PMID 11972053, 19341753, 32406909]; AS3MT [PMID 28537708, 32406909]; CTSL [PMID 23968587, 32406909]; GSTO1 [PMID 16930657, 32406909]; PNP [PMID 12928150, 19248796, 32406909]; SLCO1B1 [PMID 16479312, 32406909].
MRPS2 is affected by (-)-epigallocatechin 3-gallate [PMID 22079256]; Bisphenol B [PMID 34186270]; Resveratrol [PMID 23557933]; afimoxifene [PMID 21233418]; all-trans-retinoic acid [PMID 23724009, 33167477]; aristolochic acid A [PMID 33212167]; arsenite(3-) [PMID 32406909]; bisphenol A [PMID 34186270]; chromium(6+) [PMID 30690063]; cyclosporin A [PMID 25562108]; disodium selenite [PMID 18175754]; estrogen [PMID 21233418]; ivermectin [PMID 32959892]; paracetamol [PMID 25704631]; perfluorooctane-1-sulfonic acid [PMID 27153767]; potassium chromate [PMID 22079256, 22714537]; ribonucleotide; thimerosal [PMID 27188386]; valproic acid [PMID 25979313, 29154799].
MRPS2 is in a complex with G3BP1.